L-lysine biosynthesis via DAP pathway in Mycobacterium leprae (strain Br4923)

Class: Amino-acid biosynthesis

Sub-pathway: (S)-tetrahydrodipicolinate from L-aspartate
Step 3 of 4: 4-hydroxy-tetrahydrodipicolinate synthase, gene dapA (MLBr01513), UniProt B8ZRR3, EC 4.3.3.7
  L-aspartate 4-semialdehyde + pyruvate = (2S,4S)-4-hydroxy-2,3,4,5-tetrahydrodipicolinate + H2O + H(+) [RHEA:34171]
  Location: Cytoplasm
  Function: Catalyzes the condensation of (S)-aspartate-beta-semialdehyde [(S)-ASA] and pyruvate to 4-hydroxy-tetrahydrodipicolinate (HTPA).
  Evidence for the pathway: by sequence model

Sub-pathway: DL-2,6-diaminopimelate from LL-2,6-diaminopimelate
Step 1 of 1: Diaminopimelate epimerase, gene dapF (MLBr00996), UniProt B8ZQU1, EC 5.1.1.7
  (2S,6S)-2,6-diaminopimelate = meso-2,6-diaminopimelate [RHEA:15393]
  Location: Cytoplasm
  Function: Catalyzes the stereoinversion of LL-2,6-diaminopimelate (L,L-DAP) to meso-diaminopimelate (meso-DAP), a precursor of L-lysine and an essential component of the bacterial peptidoglycan.
  Evidence for the pathway: by sequence model
